The Tandem Repeats Enabling Reversible Switching between the Two Phases of Beta-Lactamase Substrate Spectrum
The Tandem Repeats Enabling Reversible Switching between the Two Phases of β-Lactamase Substrate Spectrum. Hyojeong Yi, et al. PLoS Genet. 2014 Sep;10(9):e1004640. PMC4169377, F7

A. A model for the DNA duplication-reversion cycle serving as a genetic toggling mechanism for the β-lactamase substrate spectrum. Same-strand complementary sequences (SCSs)- or direct repeat-mediated DNA duplication can be selected for in a β-lactamase gene by exposure to ceftazidime (CAZ). The resulting tandem repeat (TR) in the omega loop encodes a duplicated peptide, which results in an alteration in the active site cavity extending the substrate spectrum to include CAZ (substrate spectrum B). The β-lactamase gene with a TR mutation can be reverted to the wild type by exposure to an original antibiotic, amoxicillin (AMX) (substrate spectrum A). The reversion of the TR does not require direct repeats or SCSs but is likely mediated by the replication slippage mechanism, involving general cellular pathway. B. Models for DNA secondary structures. A model is shown for mispaired direct repeats (DRs) that can occur during DNA replication, leading to DNA duplication of the bordered DNA template. TRs 1 to 3 () and M-TRs 1 to 2 () may have resulted from this mechanism. Two models of DNA structures that may form through non-canonical base pairings between SCS elements. Such DNA structures may predispose to DNA duplication via an unknown mechanism. Lastly, a model is shown for a DNA structure formed by strand slippage during replication, which leads to reversion.
